Organism: Homo sapiens
Source: OmniPath curated transcription factor targets

Targets, with the resources that list them (1):
- EIF4EBP2 (eukaryotic translation initiation factor 4E binding protein 2): KEGG

Transcription factor: SOD1 (superoxide dismutase 1)
